L-arginine biosynthesis in Lactobacillus delbrueckii subsp. bulgaricus (strain ATCC BAA-365 / Lb-18)

Class: Amino-acid biosynthesis

Regulator: Arginine repressor, gene argR (LBUL_0740), UniProt Q04B17
  Location: Cytoplasm
  Function: Regulates arginine biosynthesis genes.

Sub-pathway: carbamoyl phosphate from bicarbonate
Step 1 of 1: Carbamoyl phosphate synthase large chain, gene carB (LBUL_1950), UniProt Q047M8, EC 6.3.4.16, 6.3.5.5
  hydrogencarbonate + L-glutamine + 2 ATP + H2O = carbamoyl phosphate + L-glutamate + 2 ADP + phosphate + 2 H(+) [RHEA:18633]
  hydrogencarbonate + NH4(+) + 2 ATP = carbamoyl phosphate + 2 ADP + phosphate + 2 H(+) [RHEA:18029]
  Cofactors: Mg(2+), Mn(2+)
  Evidence for the pathway: by sequence model
